Organism: Mus musculus

Ligands in cell-cell communication lists:
- Wnt1 (Proto-oncogene Wnt-1): listed by CellChatDB v2, LIANA mouse consensus; WNT signalling; secreted signaling; KEGG: mmu04310; PMID 23209147
- Wnt10a (Protein Wnt-10a): listed by CellChatDB v2, LIANA mouse consensus; WNT signalling; secreted signaling; KEGG: mmu04310; PMID 23209147
- Wnt10b (Protein Wnt-10b): listed by CellChatDB v2, LIANA mouse consensus; WNT signalling; secreted signaling; KEGG: mmu04310; PMID 23209147
- Wnt16 (Protein Wnt-16): listed by CellChatDB v2, LIANA mouse consensus; WNT signalling; secreted signaling; KEGG: mmu04310; PMID 23209147
- Wnt2 (Protein Wnt-2): listed by CellChatDB v2, LIANA mouse consensus; WNT signalling; secreted signaling; KEGG: mmu04310; PMID 23209147
- Wnt2b (Protein Wnt-2b): listed by CellChatDB v2, LIANA mouse consensus; WNT signalling; secreted signaling; KEGG: mmu04310; PMID 23209147
- Wnt3 (Proto-oncogene Wnt-3): listed by CellChatDB v2, LIANA mouse consensus; WNT signalling; secreted signaling; KEGG: mmu04310; PMID 23209147
- Wnt3a (Protein Wnt-3a): listed by CellChatDB v2, LIANA mouse consensus; WNT signalling; secreted signaling; KEGG: mmu04310; PMID 23209147
- Wnt4 (Protein Wnt-4): listed by CellChatDB v2, LIANA mouse consensus; WNT signalling; secreted signaling; KEGG: mmu04310; PMID 23209147
- Wnt6 (Protein Wnt-6): listed by CellChatDB v2, LIANA mouse consensus; WNT signalling; secreted signaling; KEGG: mmu04310; PMID 23209147
- Wnt7a (Protein Wnt-7a): listed by CellChatDB v2, LIANA mouse consensus; WNT signalling; secreted signaling; KEGG: mmu04310; PMID 23209147
- Wnt7b (Protein Wnt-7b): listed by CellChatDB v2, LIANA mouse consensus; WNT signalling; secreted signaling; KEGG: mmu04310; PMID 23209147
- Wnt8a (Protein Wnt-8a): listed by CellChatDB v2, LIANA mouse consensus; WNT signalling; secreted signaling; KEGG: mmu04310; PMID 23209147
- Wnt8b (Protein Wnt-8b): listed by CellChatDB v2, LIANA mouse consensus; WNT signalling; secreted signaling; KEGG: mmu04310; PMID 23209147
- Wnt9a (Protein Wnt-9a): listed by CellChatDB v2, LIANA mouse consensus; WNT signalling; secreted signaling; KEGG: mmu04310; PMID 23209147
- Wnt9b (Protein Wnt-9b): listed by CellChatDB v2, LIANA mouse consensus; WNT signalling; secreted signaling; KEGG: mmu04310; PMID 23209147
- Wnt5b (Protein Wnt-5b): listed by LIANA mouse consensus

Receptor: Fzd10+Lrp6